OR2W1-AS1 (Homo sapiens): relations recorded in Comparative Toxicogenomics Database

OR2W1-AS1 is affected by bisphenol F [PMID 31601247]; fulvestrant [PMID 31601247].